Organism: Homo sapiens

Steps (the source gives no order):

1. CRHR2-2 binds CRH,UCN,UCN2,UCN3
CRH,UCN,UCN2,UCN3 [extracellular region] + CRHR2-2 [plasma membrane] → CRHR2-2:CRH,UCN,UCN2,UCN3 [plasma membrane]
Corticoliberin (CRH, aka corticotropin-releasing factor CRF) is a 41-amino acid amino peptide which, together with CRH-related peptides such as the urocortins (UCNs), plays a role in coordinating endocrine, autonomic and behavioral responses to stress. These peptides exert their effects through binding and activation of two class B/Secretin family of GPCRs, CRHR1 and CRHR2 (aka CRFR1 and CRFR2 respectively). The activity of these receptors is mediated by coupling to the G protein alpha s subunit, stimulating adenylyl cyclase which increases intracellular cAMP levels (Donaldson et al. 1996). CRH and UCN bind with highest affinity to both CRHR1 and CRHR2 receptors but CRHR2-beta receptors can also bind UCN2 and UCN3 (Pal et al. 2010).
Where:
  CRH,UCN,UCN2,UCN3 = any of UCN(83-122), CRH, UCN2, UCN3
  CRHR2-2:CRH,UCN,UCN2,UCN3 = complex of CRH,UCN,UCN2,UCN3, CRHR2-2
PMID: 20966082

2. Patched binds Smoothened
PTCH1,PTCH2 + SMO → PTCH1,PTCH2:SMO
Compartment: plasma membrane
Negative regulators: Patched:Hedgehog
Smoothened (Smo) is usually classified with family B GPCRs based on homology. There are indications that it can signal via G-proteins Gi and G12/13 (Ruiz-Gomez, 2007) but this role is poorly understood. It's better characterised physiological role is as the transducer of hedgehog (HH) signaling. In this capacity Smo is not acting as a receptor, but as part of a signaling cascade.
The Hedgehog(HH)/Smo signalling pathway was identified as a key component of Drosophila development and subsequently found to be conserved in all meatazoans. Most of the functions attributed to Smo are associated with development such as digit patterning in the chick limb bud and left–right asymmetry of vertebrate embryos. In addition, Smo appears to be involved in homeostasis; deregulated Smo signaling is implicated in tumorogenesis (Ruiz-Gomez, 2007).
The ligand of the 12 transmembrane-domain receptor Patched (Ptc) is Hedgehog(HH) but in the absence of HH, Ptc binds Smo (Stone et al. 1996) which consequently becomes internalised into endosomes, where it associates with Costal-2 (Cos2), and lysosomes, where it is degraded. This 'inactivates' Smo by preventing the formation of an active Smo signaling complex at the plasma membrane. Internalised Smo:Cos2 forms a complex with protein kinase A (PKA), casein kinase I (CKI) glycogen synthase kinase-3 (GSK3) and Cucurbitus interruptus (Ci), a transcriptional regulator, enabling phosphorylation of Ci and subsequent processing to a transcriptional repressor form (CiR). When HH binds to Ptc, it does not bind Smo, allowing Smo to undergo a conformational change, exposing a new surface in its cytoplasmic tail. This causes PKA, CKI and GSK3 to dissociate from Smo:Cos2 complexes, so that Ci is no longer phosphorylated or processed to CiR. Accumulating Smo is phosphorylated instead and assumes a third conformational state. Phosphorylated Smo trafficks to the plasma membrane (Denef et al. 2000) and assembles into a signalling complex that promotes the phosphorylation of Fused (Fu) and Cos2. Phosphorylated Cos2 dissociates from membranes and recruits Fu to Sufu (Suppressor of Fused), which produces the activated form of Ci (CiA), probably through phosphorylation of Sufu (Hooper & Scott, 2005).
Where:
  PTCH1,PTCH2 = any of PTCH1, PTCH2
  PTCH1,PTCH2:SMO = complex of PTCH1,PTCH2, SMO
  Patched:Hedgehog = complex of Hedgehog protein N product, PTCH1,PTCH2
  Hedgehog protein N product = any of CHOL-N-palmitoyl-L-cysteine-SHH(24-197), CHOL-N-palmitoyl-L-cysteine-DHH(23-198), CHOL-N-palmitoyl-L-cysteine-IHH(28-202)
  CHOL-N-palmitoyl-L-cysteine-SHH(24-197): with glycine cholesterol ester at 197, N-palmitoyl-L-cysteine at 24
  CHOL-N-palmitoyl-L-cysteine-DHH(23-198): with glycine cholesterol ester at 198, N-palmitoyl-L-cysteine at 23
  CHOL-N-palmitoyl-L-cysteine-IHH(28-202): with glycine cholesterol ester at 202, N-palmitoyl-L-cysteine at 28
PMID: 10966113, 10021362, 17094938, 15104233, 8906787, 15803137

3. CRHR1,CRHR2-1 binds CRH,UCN
CRH,UCN [extracellular region] + CRHR1, CRHR2-1 [plasma membrane] → CRHR1,CRHR2-1:CRH,UCN [plasma membrane]
Corticoliberin (CRH, aka corticotropin-releasing factor CRF) is a 41-amino acid amino peptide which, together with CRH-related peptides such as the urocortins (UCNs), play a role in coordinating endocrine, autonomic and behavioural responses to stress. These peptides exert their effects through binding and activation of two class B/Secretin family of GPCRs, CRHR1 and CRHR2 (aka CRFR1 and CRFR2 respectively). The activity of these receptors is mediated by coupling to the G protein alpha s subunit, stimulating adenylyl cyclase which increases intracellular cAMP levels (Donaldson et al. 1996). CRH and UCN bind with highest affinity to both CRHR1 and CRHR2-alpha receptors (Donaldson et al. 1996, Pioszak et al. 2008, Pal et al. 2010).
Where:
  CRH,UCN = any of UCN(83-122), CRH
  CRHR1, CRHR2-1 = any of CRHR1, CRHR2-1
  CRHR1,CRHR2-1:CRH,UCN = complex of CRH,UCN, CRHR1, CRHR2-1
PMID: 18801728, 20966082, 8612563
Leads on, in another pathway, to: ADORA2B:Ade-Rib binds heterometric G-protein Gs; Liganded Gs-activating GPCRs bind inactive heterotrimeric Gs

4. Frizzled receptors bind Wnts
FZDs [plasma membrane] + WNTs [extracellular region] → Frizzled receptors:WNTs [plasma membrane]
The highly conserved Wnt signaling proteins play critical roles in guiding pattern formation, cell fate decision, and morphogenetic movement during animal development. They bind to the Frizzled (FZD) family of seven-pass transmembrane proteins and initiate at least three different intracellular signaling pathways. Historically they were considered to be family B GPCRs but more recent phylogenetic classifications put them into a class of their own (e.g. Schioth & Fredriksson 2005). FZD members have been demonstrated to signal via Gi/o (Slusarski et al. 1997) but this is not considered to be the primary signaling mechanism for these receptors (Hsieh 2004). Instead they signal through the canonical/beta-catenin pathway, the planar cell polarity (PCP) pathway and the Wnt/Ca2+ pathway. The canonical/beta-catenin pathway requires a co-receptor protein known as LDL5 or LDL6 (Tamai et al. 2000).
Most Wnt signaling has been attributed to the activation of FZD receptors but there is evidence of FZD-independent signaling (Mikels & Nusse 2006). Much Wnt research has used indirect evidence to infer the involvement of FZD receptors (e.g. Gazit et al. 1999) but there is some direct evidence of Wnt-FZD binding (Hsieh et al. 1999; Mikels & Nusse 2006).
Where:
  FZDs = any of FZD4, FZD5, FZD8, FZD7, FZD10, FZD2, FZD3, FZD6, FZD9, FZD1
  WNTs = any of WNT1, WNT2, WNT3, WNT3A, WNT5A, WNT4, WNT6, WNT7A, WNT7B(32-349), WNT8A, WNT8B, WNT9A, WNT9B, WNT10A, WNT10B, WNT11, WNT2B(?-391), WNT16
  Frizzled receptors:WNTs = complex of FZDs, WNTs
PMID: 16602827, 14977548, 10097073, 9389482, 11029007, 10557084, 15862553

5. EGF-TM7 receptors bind chondroitin sulphate
EGF-7TMs [plasma membrane] + CHS [extracellular region] → EGF-7TMs:CHS [plasma membrane]
The EGF-TM7 receptors are within the family B Adhesion (LNB) receptor subclass. They are characterised by long N-teminal extracellular domains containing multiple epidermal growth factor (EGF)-like domains. CD97 and EMR2 interact with the glycosaminoglycan chondroitin sulfate (CS).
Where:
  EGF-7TMs = any of EMR2 (ADGRE2), CD97 (ADGRE5), ADGRE1, EMR3(22-652) (ADGRE3)
  CHS = chondroitin sulfate
  EGF-7TMs:CHS = complex of EGF-7TMs, CHS
PMID: 14647991, 12829604, 15498814

6. CRHBP binds CRH
CRH + CRHBP → CRHBP:CRH
Compartment: extracellular region
Corticoliberin (CRH, aka corticotropin-releasing factor CRF) is a 41-amino acid amino peptide which, together with CRH-related peptides such as the urocortins (UCNs), play a role in coordinating endocrine, autonomic and behavioural responses to stress. These peptides exert their effects through binding and activation of two class B/Secretin family of GPCRs, CRHR1 and CRHR2 (aka CRFR1 and CRFR2 respectively). The corticotropin-releasing factor-binding protein (CRHBP) can bind to CRH with high affinity, inactivating it. CRHBP is expressed in the brains of all species examined to date but is uniquely expressed in human liver and placenta. In the brain, CRHBP is located in pituitary corticotropes, where it is under positive glucocorticoid control, and is likely to locally modulate CRH-induced ACTH secretion (Behan et al. 1993, Behan et al. 1995).
Where:
  CRHBP:CRH = complex of CRH, CRHBP
PMID: 8557170, 8198617

7. Parathyroid hormone receptor can bind parathyroid hormone
PTH1R,PTH2R [plasma membrane] + PTH1R,PTH2R ligands [extracellular region] → PTH1R,PTH2R:PTH1R,PTH2R ligands [plasma membrane]
Parathyroid hormone (PTH) (Hendy GN et al, 1981), parathyroid hormone-related protein (PTHrP) (Suva LJ et al, 1987) and tuberoinfundibular peptide of thirty-nine residues (TIP39) (Hansen IA et al, 2002; Della Penna K et al, 2003) are endogenous ligands for the parathyroid hormone 1 and 2 receptors. These peptide hormones play a key role in controlling blood Ca(2+) concentration and endochondral bone formation. PTH1 is the classical PTH receptor 1 (Schipani E et al, 1993; Schneider H et al, 1993) and is expressed in high levels in bone and kidney. It regulates calcium ion homeostasis through activation of adenylate cyclase and phospholipase C. PTH receptor 2 (Usdin TB et al, 1995) is most abundant in brain and testes and potently activated by PTH. The activity of these receptors is mediated by G proteins which activate adenylyl cyclase (Schneider H et al, 1994; Offermanns S et al, 1996; Behar V et al, 1996).
Where:
  PTH1R,PTH2R = any of PTH2R, PTH1R
  PTH1R,PTH2R ligands = any of PTH, PTHLH, PTH2(62-100)
  PTH1R,PTH2R:PTH1R,PTH2R ligands = complex of PTH1R,PTH2R, PTH1R,PTH2R ligands
PMID: 8732687, 8082781, 12559132, 8397094, 7797535, 6950381, 3616618, 12098667, 8386612, 8770894
Leads on, in another pathway, to: ADORA2B:Ade-Rib binds heterometric G-protein Gs; Liganded Gs-activating GPCRs bind inactive heterotrimeric Gs

8. CD97 binds CD55
CD97 (ADGRE5) [plasma membrane] + CD55 [extracellular region] → CD55:CD97 [plasma membrane]
CD55 (or Decay Accelerating Factor; DAF) is a member of the regulators of complement activation (RCA) family. It protects host cells from complement system attack by binding to C3b and C4b preventing formation of the membrane attack complex. CD97 is a member of the Adhesion class or LNB subfamily of family B GPCRs, characterized by long N-terminal regions containing domains contain multiple tandem epidermal growth factor (EGF)-like repeats in their N-termini (Foord et al. 2002). CD97 is constitutively expressed on granulocytes and monocytes and is rapidly up-regulated on activated T and B cells. It is known to have many splice forms containing different numbers of EGF domains, consequently binding CD55 with differing affinities. The highest affinity variant has three EGF domains. The leukocyte-restricted expression pattern of CD97, and the presence of both CD97 and CD55 in arthritic joints suggest a possible role in adhesion and signaling within the inflammatory and immune responses (Lin et al. 2001).
Where:
  CD55:CD97 = complex of CD97 (ADGRE5), CD55
PMID: 9064337, 11297558, 12196118

Participating genes (sub-pathways included) (98): 10694, 8967, 9208, 9250, ADCYAP1, ADCYAP1R1, ADGRE1, ADGRE2, ADGRE3, ADGRE5, ADM, ADM2, CALCA, CALCB, CALCR, CALCRL, CD55, CRH, CRHBP, CRHR1, CRHR2, DHH, FZD1, FZD10, FZD2, FZD3, FZD4, FZD5, FZD6, FZD7, FZD8, FZD9, GCG, GCGR, GHRH, GHRHR, GIP, GIPR, GLP1R, GLP2R, GNAS, GNB1, GNB2, GNB3, GNB4, GNB5, GNG10, GNG11, GNG12, GNG13, GNG2, GNG3, GNG4, GNG5, GNG7, GNG8, GNGT1, GNGT2, IAPP, IHH, PTCH1, PTCH2, PTH, PTH1R, PTH2, PTH2R, PTHLH, RAMP1, RAMP2, RAMP3, SCT, SCTR, SHH, SMO, UCN, UCN2, UCN3, VIP, VIPR1, VIPR2, WNT1, WNT10A, WNT10B, WNT11, WNT16, WNT2, WNT2B, WNT3, WNT3A, WNT4, WNT5A, WNT6, WNT7A, WNT7B, WNT8A, WNT8B, WNT9A, WNT9B

Name of the pathway: Class B/2 (Secretin family receptors)
Reactome R-HSA-373080

Part of: GPCR ligand binding
Sub-pathways:
- Glucagon-type ligand receptors
- Calcitonin-like ligand receptors

This family is known as Family B (secretin-receptor family, family 2) G-protein-coupled receptors. Family B GPCRs include secretin, calcitonin, parathyroid hormone/parathyroid hormone-related peptides and vasoactive intestinal peptide receptors; all of which activate adenylyl cyclase and the phosphatidyl-inositol-calcium pathway (Harmar AJ, 2001).
PMID: 11790261